MNXR196636: dye decolorizing peroxidase

Reaction: 3-[(4-amino-6-chloro-1,3,5-triazin-2-yl)amino]benzenesulfonate + phthalate + 2,2'-disulfonyl azobenzene + 2 H(+) + 2 H2O = Reactive Blue 5 + 2 H2O2
Mass and charge balanced.
Compounds:
- 3-[(4-amino-6-chloro-1,3,5-triazin-2-yl)amino]benzenesulfonate (MNXM1101915; chebi:63955), C9H7ClN5O3S, charge -1, SMILES NC1=NC(NC2=CC(S(=O)(=O)[O-])=CC=C2)=NC(Cl)=N1
- phthalate (MNXM1245; chebi:17563), C8H4O4, charge -2, SMILES O=C([O-])C1=CC=CC=C1C(=O)[O-]
- 2,2'-disulfonyl azobenzene (MNXM1369172; metacycM:CPD-13992), C12H8N2O6S2, charge -2, SMILES O=S(=O)([O-])C1=CC=CC=C1N=NC1=C(S(=O)(=O)[O-])C=CC=C1
- H(+) (MNXM1; mnx:PROTON), H, charge 1, SMILES [H+]
- H2O (WATER; mnx:WATER), H2O, charge 0, SMILES [H]O[H]
- Reactive Blue 5 (MNXM732530; chebi:64278), C29H21ClN7O11S3, charge -3, SMILES NC1=C2C(=C(NC3=CC(NC4=NC(NC5=CC(S(=O)(=O)[O-])=CC=C5)=NC(Cl)=N4)=C(S(=O)(=O)[O-])C=C3)C=C1S(=O)(=O)[O-])C(O)C1=CC=CC=C1C2O
- H2O2 (MNXM732620; chebi:16240), H2O2, charge 0, SMILES [H]OO[H]
EC numbers: 1.11.1.19 (dye decolorizing peroxidase)

The same reaction in each source database:
- MetaCyc RXN-11813: Reactive blue 5 + 2 hydrogen peroxide => phthalate + 2,2'-disulfonyl azobenzene + 3-[(4-amino-6-chloro-1,3,5-triazin-2-yl)amino]benzenesulfonate + 2 H2O + 2 H+
- ModelSEED rxn46508: 2 H2O2 + Reactive Blue 5 = 2 H2O + 2 H+ + Phthalate + 2,2'-disulfonyl azobenzene + 3-[(4-amino-6-chloro-1,3,5-triazin-2-yl)amino]benzenesulfonate
